Curated chemical-gene interactions, Comparative Toxicogenomics Database
Organism: Homo sapiens

The compound binds to protein:
- HRH3 (PMID 31369746)

The compound affects the expression of protein:
- IFNG (PMID 17346280)

The compound results in increased expression of protein:
- IL16 (PMID 12235264)

Interactions in context:
- 6-(4-(3-(2-methylpyrrolidin-1-yl)propoxy)phenyl)-2H-pyridazin-3-one inhibits the reaction [the compound promotes the reaction [Guanosine Triphosphate binds to HRH3 protein]] (PMID 21634396)
- the compound binds to and results in increased activity of HRH3 protein (PMID 30102254)
- the compound promotes the reaction [Guanosine Triphosphate binds to HRH3 protein] (PMID 21634396)
- Endocannabinoids inhibits the reaction [the compound binds to and results in increased activity of HRH3 protein] (PMID 30102254)
- Histamine H3 Antagonists inhibits the reaction [the compound binds to HRH3 protein] (PMID 31369746)
- the compound binds to and results in increased activity of HRH4 protein (PMID 11181941)
- [the compound binds to and results in increased activity of HRH4 protein] which results in increased abundance of Calcium (PMID 11181941)
- HRH4 protein promotes the reaction [the compound results in increased expression of IL16 protein] (PMID 12235264)

Compound: alpha-methylhistamine (MeSH C069357)
